Pathway figure: Schematic model of the network of gene expression co-regulation by stress during tumoral progression
Paper: The PERK Branch of the Unfolded Protein Response Promotes DLL4 Expression by Activating an Alternative Translation Mechanism. Manon Jaud, et al. Cancers (Basel). 2019 Feb;11(2):142. PMC6406545, F7

Caption: Schematic model of the network of gene expression co-regulation by stress during tumoral progression. During tumor progression, the stress zone encompasses the growing tumor, but also its microenvironment. The neo vessels and more particularly the Tip cells, present at the extremity and which guide the neo vessels towards the tumor, are located in this unfavorable microenvironment. Hypoxia, nutrient starvation and acidosis will irremediably induce the accumulation of unfolded protein in the reticulum of cells located in this area, leading to ER stress and UPR activation. Thus, in addition to transcriptional regulations, the activation of the PERK pathway will induce the co-regulation of an UPR dependent gene network containing IRES elements, revealing a translational regulon in which the synthesis of a cohort of angiogenic related genes is activated in response to ER stress. The fine-tuning of gene expression allows an efficient control of angiogenesis, which is a highly regulated process.
